Relations of Homo sapiens TTTY1B in Comparative Toxicogenomics Database, through Pathway Commons

TTTY1B is affected by aflatoxin B1 [PMID 27153756].